A KEGG ortholog group

## Pathways
- Cell cycle - yeast (map04111)
- Ubiquitin mediated proteolysis (map04120)

## Functional classification
- KEGG Orthology (KO) > Brite Hierarchies > Protein families: genetic information processing > Ubiquitin system
- Ubiquitin system > Ubiquitin ligases (E3) > Multi subunit type E3 > SCF complex > Target recognizing subunit (F-box)

The ortholog described above: F-box and leucine-rich repeat protein GRR1
KEGG ortholog K03360
Symbol: GRR1

## Genes in model organisms
- Saccharomyces cerevisiae (budding yeast): GRR1
- Schizosaccharomyces pombe (fission yeast): pof2

## References
- Benanti JA et al. A proteomic screen reveals SCFGrr1 targets that regulate the glycolytic-gluconeogenic switch. Nat Cell Biol 9:1184-91 (2007) doi:10.1038/ncb1639
- Flick JS and Johnston M. GRR1 of Saccharomyces cerevisiae is required for glucose repression and encodes a protein with leucine-rich repeats. Mol Cell Biol 11:5101-12 (1991) PMID:1922034
